One subsystem of Published model iCR744, a genome-scale metabolic model of an organism that the file does not name: 1 reaction and 1 gene.
The model file names no subsystems; reactions are grouped by the subsystem or pathway that their identifiers have in BiGG, VMH, KEGG or MetaCyc, so a group may be only a fragment of its pathway.

reaction | equation | compartment | EC | gene rule | PMID
arginase | arg-L + h2o -> orn-L + urea | cytoplasm | 3.5.3.1 | Rfer_3884 | -

Subsystem: Urea cycle/amino group metabolism